Pathway: glycogen biosynthesis
Organism: Lachnoclostridium phytofermentans (strain ATCC 700394 / DSM 18823 / ISDg) (Clostridium phytofermentans)

Class: Glycan biosynthesis

Member: Glycogen synthase, gene glgA (Cphy_2496), UniProt A9KMA3, EC 2.4.1.21
  [(1->4)-alpha-D-glucosyl](n) + ADP-alpha-D-glucose = [(1->4)-alpha-D-glucosyl](n+1) + ADP + H(+) [RHEA:18189]
  Function: Synthesizes alpha-1,4-glucan chains using ADP-glucose.
  Evidence for the pathway: by sequence model
